Glycerophospholipid metabolism in Methanoculleus marisnigri (strain ATCC 35101 / DSM 1498 / JR1)

Class: Membrane lipid metabolism

Member: Digeranylgeranylglycerophospholipid reductase, gene Memar_0506, UniProt A3CST9, EC 1.3.7.11
  a 2,3-bis-O-(geranylgeranyl)-sn-glycerol 1-phospholipid + 8 reduced 2[4Fe-4S]-[ferredoxin] + 16 H(+) => a 2,3-bis-O-phytanyl-sn-glycerol 1-phospholipid + 8 oxidized 2[4Fe-4S]-[ferredoxin] [RHEA:54324]
  2,3-bis-O-(geranylgeranyl)-sn-glycerol 1-phosphate + 8 reduced 2[4Fe-4S]-[ferredoxin] + 16 H(+) => 2,3-bis-O-(phytanyl)-sn-glycerol 1-phosphate + 8 oxidized 2[4Fe-4S]-[ferredoxin] [RHEA:36159]
  a 2,3-bis-O-(geranylgeranyl)-sn-glycerol 1-phospholipid + 8 AH2 => a 2,3-bis-O-phytanyl-sn-glycerol 1-phospholipid + 8 A [RHEA:64376]
  CDP-2,3-bis-O-(geranylgeranyl)-sn-glycerol + 8 AH2 => CDP-2,3-bis-O-(phytanyl)-sn-glycerol + 8 A [RHEA:84207]
  archaetidylserine + 8 AH2 => 2,3-bis-O-phytanyl-sn-glycero-3-phospho-L-serine + 8 A [RHEA:84215]
  Cofactors: FAD
  Evidence for the pathway: by sequence model
Member: Geranylgeranylglyceryl phosphate synthase, gene Memar_0769, UniProt A3CTK2, EC 2.5.1.41
  sn-glycerol 1-phosphate + (2E,6E,10E)-geranylgeranyl diphosphate = sn-3-O-(geranylgeranyl)glycerol 1-phosphate + diphosphate [RHEA:23404]
  Cofactors: Mg(2+)
  Location: Cytoplasm
  Evidence for the pathway: by sequence model
Member: Digeranylgeranylglyceryl phosphate synthase, gene Memar_1697, UniProt A3CW74, EC 2.5.1.42
  sn-3-O-(geranylgeranyl)glycerol 1-phosphate + (2E,6E,10E)-geranylgeranyl diphosphate = 2,3-bis-O-(geranylgeranyl)-sn-glycerol 1-phosphate + diphosphate [RHEA:18109]
  Cofactors: Mg(2+)
  Location: Cell membrane; Multi-pass membrane protein
  Evidence for the pathway: by sequence model
Member: CDP-archaeol synthase, gene carS (Memar_1002), UniProt A3CU85, EC 2.7.7.67
  2,3-bis-O-(geranylgeranyl)-sn-glycerol 1-phosphate + CTP + H(+) = CDP-2,3-bis-O-(geranylgeranyl)-sn-glycerol + diphosphate [RHEA:25690]
  Cofactors: Mg(2+)
  Location: Cell membrane; Multi-pass membrane protein
  Evidence for the pathway: by sequence model
Member: Glycerol-1-phosphate dehydrogenase [NAD(P)+], gene egsA (Memar_2045), UniProt A3CX71, EC 1.1.1.261
  sn-glycerol 1-phosphate + NAD(+) = dihydroxyacetone phosphate + NADH + H(+) [RHEA:21412]
  sn-glycerol 1-phosphate + NADP(+) = dihydroxyacetone phosphate + NADPH + H(+) [RHEA:21416]
  Cofactors: Zn(2+)
  Location: Cytoplasm
  Evidence for the pathway: by sequence model
